Heparan sulfate containing L-iduronate 2-sulfate
KEGG compound C22554

[Reactions]
- 3'-Phosphoadenylyl sulfate + Heparan sulfate containing L-iduronate 2-sulfate <=> Adenosine 3',5'-bisphosphate + 3-O-Sulfated heparan sulfate containing L-iduronate 2-sulfate (R13048, EC 2.8.2.30)
